HACL1: innate immunity interactions
Curated in InnateDB. Organism: Homo sapiens.

HACL1 physically associates with HACL1 (physical association). pull down, T cell, embryonic kidney cell line, PMID 16189514; affinity chromatography technology, PMID 16189514